A human signalling or metabolic network element (an asterisk marks a variant)

[Definition]
UBCH7/8 == PRKN -| alphaSp22

[Steps]
(1) UBCH7/8 (UBE2L3, UBE2L6) forms a complex with PRKN.
(2) PRKN inhibits alphaSp22 (SNCA).

[Genes]
- UBE2L3; ubiquitin conjugating enzyme E2 L3 (GeneID 7332)
- UBE2L6; ubiquitin conjugating enzyme E2 L6 (GeneID 9246)
- PRKN; parkin RBR E3 ubiquitin protein ligase (GeneID 5071)
- SNCA; synuclein alpha (GeneID 6622)

The network described above: Parkin-mediated ubiquitination
KEGG network element N01019, Homo sapiens
Type: Reference

[Network maps]
- Parkinson disease (nt06463)
- Pathways of neurodegeneration (nt06466)

[Pathways]
- Ubiquitin mediated proteolysis (hsa04120)

[References]
- Hattori N and Mizuno Y. Twenty years since the discovery of the parkin gene. J Neural Transm (Vienna) 124:1037-1054 (2017) doi:10.1007/s00702-017-1742-7
- Dev KK et al. Part I: parkin-associated proteins and Parkinson's disease. Neuropharmacology 45:1-13 (2003) doi:10.1016/s0028-3908(02)00337-4
